Purine metabolism (Adenosine deoxyribonucleotides de novo biosynthesis) in Levilactobacillus brevis
Subsystem of Ankrah2021 - Genome scale metabolic model of Drosophila gut microbe Lactobacillus brevis (BioModels MODEL2002040005), a genome-scale metabolic model of Levilactobacillus brevis. It holds 2 reactions and 4 genes.

reaction | equation | compartment | EC | gene rule | PMID
Ribonucleoside-diphosphate reductase (ADP) | ADP + Reduced thioredoxin => dADP + H2O + Oxidized thioredoxin | cytoplasm | 1.17.4.1 | LbDm2_2078 and LbDm2_0490 and LbDm2_0491 | -
Nucleoside-diphosphate kinase (ATP:dADP) | ATP + dADP <=> ADP + dATP | cytoplasm | 2.7.4.6 | LbDm2_0015 | -

Genes: LbDm2_2078, LbDm2_0490, LbDm2_0491, LbDm2_0015